Relations of Homo sapiens PMM2 in Comparative Toxicogenomics Database, through Pathway Commons
Pathway Commons computed the links between genes from records about chemicals. Many just mean that two genes share a chemical or a treatment in the cited papers.

PMM2 has its expression controlled by NOG [PMID 27188386].
PMM2 has its state changed by OGA.
PMM2 is affected by 17beta-estradiol [PMID 31614463, 32145629]; Delta(9)-tetrahydrocannabinol [PMID 29691375]; Lactic Acid [PMID 30851411]; aflatoxin B1 [PMID 27153756]; aristolochic acid A [PMID 33212167]; azoxystrobin [PMID 33512557]; benzo[a]pyrene [PMID 27901495]; benzo[a]pyrene diol epoxide I [PMID 19150397, 20382639]; cadmium dichloride [PMID 26472689]; cyclosporin A [PMID 25562108]; disodium selenite [PMID 18175754]; dorsomorphin [PMID 27188386]; doxorubicin [PMID 29803840]; entinostat [PMID 26272509, 27188386]; enzyme inhibitor [PMID 23301498]; ethyl methanesulfonate [PMID 23649840]; hydralazine [PMID 17183730]; ivermectin [PMID 32959892]; nickel atom [PMID 25583101]; picoxystrobin [PMID 33512557]; potassium chromate [PMID 22714537]; rotenone [PMID 33512557]; temozolomide [PMID 31758290]; urethane [PMID 28818685]; valproic acid [PMID 17183730, 23179753].